# Tetanus
KEGG disease H00337
Category: Bacterial infectious disease

Tetanus is a serious, often fatal intoxication caused by infection of Clostridium tetani, a gram-positive bacterium, through cuts or wounds. Mortality rate among untreated patients is high. Tetanus affects the muscles and nerves and manifests as muscle spasms in the jaw (lockjaw). Tetanus can be prevented by getting the tetanus vaccine.

[Pathogens]
Clostridium tetani
tetanus toxin (TeTx)
pore-forming toxin

[Drugs]
Penicillin G potassium
Penicillin G sodium
Chlorpromazine hydrochloride

[Parent group]
Anaerobic infection

[Classification]
Human diseases in ICD-11 classification > 01 Certain infectious or parasitic diseases > Other bacterial diseases > 1C13  Tetanus
Genome-based classification of infectious diseases > Bacterial infections > Infections caused by Gram-positive bacteria
Infectious diseases by law in Japan [br08406.html]

[Cross-references]
ICD-11: 1C13
MeSH: D013742
MedlinePlus: 000615

[References]
Otero-Maldonado M et al. Tetanus is still present in the 21st century: case report and review of literature. Bol Asoc Med P R 103:41-7 (2011)
Ernst ME et al. Tetanus: pathophysiology and management. Ann Pharmacother 31:1507-13 (1997) PMID:9416389
Brook I. Current concepts in the management of Clostridium tetani infection. Expert Rev Anti Infect Ther 6:327-36 (2008) doi:10.1586/14787210.6.3.327
